MNXR142664: UDP-arabinose:O-glycan 1,2-beta-L-arabinosyltransferase (4hproara(aragalara)gal)

Reaction: UDP + Hyp(4-b1)Ara[(2-b1)Ara(2-a1)Gal(2-b1)Ara](3-a1)Gal = Hyp(4-b1)Ara[(2-b1)Ara(2-a1)Gal](3-a1)Gal + UDP-L-arabinose
Not balanced or not checked.
Compounds:
- UDP (MNXM1102128; chebi:58223), C9H11N2O12P2, charge -3, SMILES O=C1C=CN([C@@H]2O[C@H](COP(=O)([O-])OP(=O)([O-])[O-])[C@@H](O)[C@H]2O)C(=O)N1
- Hyp(4-b1)Ara[(2-b1)Ara(2-a1)Gal(2-b1)Ara](3-a1)Gal (MNXM148284; biggM:4hproara_aragalara_gal)
- Hyp(4-b1)Ara[(2-b1)Ara(2-a1)Gal](3-a1)Gal (MNXM147126; biggM:4hproara_aragal_gal)
- UDP-L-arabinose (MNXM738669; biggM:udparab)

The same reaction in each source database:
- BiGG B2ARAT2 (UDP-arabinose:O-glycan 1,2-beta-L-arabinosyltransferase (4hproara(aragalara)gal)): UDP C9H11N2O12P2 + Hyp(4-b1)Ara[(2-b1)Ara(2-a1)Gal(2-b1)Ara](3-a1)Gal = Hyp(4-b1)Ara[(2-b1)Ara(2-a1)Gal](3-a1)Gal + UDP-L-arabinose
